KLHL11: pathway-derived functional interactions
Reactome functional interaction network. Organism: Homo sapiens.

- KLHL11 is acted on by [catalysis] COPS2, COPS3, COPS4, COPS5, COPS6, COPS7A, COPS7B, COPS8, GPS1.
- KLHL11 is functionally linked, without direction, to [same complex, shared input] CAND1, CCDC22, COMMD1, NEDD8, UBE2M.
- KLHL11 is functionally linked, without direction, to [same complex] CUL3, RBX1.